One subsystem of OptFlux repository model AraGEM, a genome-scale metabolic model of Arabidopsis thaliana: 19 reactions and 20 genes.

reaction | equation | compartment | EC | gene rule | PMID
LOX3 (Lipoxygenase 3); iron ion binding / lipoxygenase/ metal ion binding / oxidoreductase, acting on single donors with incorporation of molecular oxygen, incorporation of two atoms of oxygen | (9Z,12Z,15Z)-Octadecatrienoic acid + Oxygen_c -> 9(S)-HPOT | cytosol | 1.13.11.12 | LOX3 or LOX1 or LOX6 or LOX4 or LOX5 or LOX2 | -
AOS (ALLENE OXIDE SYNTHASE); hydro-lyase/ oxygen binding | 9(S)-HPOT -> 9,10-EOT + H2O_c | cytosol | 4.2.1.92 | AOS | -
MFP2 (MULTIFUNCTIONAL PROTEIN); enoyl-CoA hydratase | trans-2-Enoyl-OPC8-CoA + H2O_c -> 3-Hydroxy-OPC8-CoA | cytosol | 4.2.1.17, 1.1.1.35, 1.1.1.211 | MFP2 or AIM1 | -
MFP2 (MULTIFUNCTIONAL PROTEIN); enoyl-CoA hydratase | 3-Hydroxy-OPC8-CoA + NAD+ -> 3-Oxo-OPC8-CoA + NADH + H+_c | cytosol | 4.2.1.17, 1.1.1.35, 1.1.1.211 | MFP2 or AIM1 | -
acetyl-CoA C-acyltransferase, putative / 3-ketoacyl-CoA thiolase, putative | CoA_c + 3-Oxo-OPC8-CoA -> OPC6-CoA + Acetyl-CoA | cytosol | 2.3.1.16 | PKT4 or PKT3 or KAT5 | -
ACX3 (ACYL-COA OXIDASE 3); acyl-CoA oxidase | OPC6-CoA + FAD -> trans-2-Enoyl-OPC6-CoA + FADH2 | cytosol | 1.3.3.6 | ACX3 or ACX6 or ACX5 or ACX4 or ACX1 or ACX2 | -
MFP2 (MULTIFUNCTIONAL PROTEIN); enoyl-CoA hydratase | trans-2-Enoyl-OPC6-CoA + H2O_c -> 3-Hydroxy-OPC6-CoA | cytosol | 4.2.1.17, 1.1.1.35, 1.1.1.211 | MFP2 or AIM1 | -
MFP2 (MULTIFUNCTIONAL PROTEIN); enoyl-CoA hydratase | 3-Hydroxy-OPC6-CoA + NAD+ -> 3-Oxo-OPC6-CoA + NADH + H+_c | cytosol | 4.2.1.17, 1.1.1.35, 1.1.1.211 | MFP2 or AIM1 | -
acetyl-CoA C-acyltransferase, putative / 3-ketoacyl-CoA thiolase, putative | CoA_c + 3-Oxo-OPC6-CoA -> OPC4-CoA + Acetyl-CoA | cytosol | 2.3.1.16 | PKT4 or PKT3 or KAT5 | -
ACX3 (ACYL-COA OXIDASE 3); acyl-CoA oxidase | OPC4-CoA + FAD -> trans-2-Enoyl-OPC4-CoA + FADH2 | cytosol | 1.3.3.6 | ACX3 or ACX6 or ACX5 or ACX4 or ACX1 or ACX2 | -
MFP2 (MULTIFUNCTIONAL PROTEIN); enoyl-CoA hydratase | trans-2-Enoyl-OPC4-CoA + H2O_c -> 3-Hydroxy-OPC4-CoA | cytosol | 4.2.1.17, 1.1.1.35, 1.1.1.211 | MFP2 or AIM1 | -
MFP2 (MULTIFUNCTIONAL PROTEIN); enoyl-CoA hydratase | 3-Hydroxy-OPC4-CoA + NAD+ -> 3-Oxo-OPC4-CoA + NADH + H+_c | cytosol | 4.2.1.17, 1.1.1.35, 1.1.1.211 | MFP2 or AIM1 | -
acetyl-CoA C-acyltransferase, putative / 3-ketoacyl-CoA thiolase, putative | CoA_c + 3-Oxo-OPC4-CoA -> (+)-7-Isojasmonic acid CoA + Acetyl-CoA | cytosol | 2.3.1.16 | PKT4 or PKT3 or KAT5 | -
HPL1 (HYDROPEROXIDE LYASE 1); heme binding / iron ion binding / monooxygenase | 9(S)-HPOT -> 9-Oxononanoic acid + 3,6-Nonadienal | cytosol | 4.1.2.- | HPL1 | -
LOX3 (Lipoxygenase 3); iron ion binding / lipoxygenase/ metal ion binding / oxidoreductase, acting on single donors with incorporation of molecular oxygen, incorporation of two atoms of oxygen | (9Z,12Z,15Z)-Octadecatrienoic acid + Oxygen_c -> 13(S)-HPOT | cytosol | 1.13.11.12 | LOX3 or LOX1 or LOX6 or LOX4 or LOX5 or LOX2 | -
AOS (ALLENE OXIDE SYNTHASE); hydro-lyase/ oxygen binding | 13(S)-HPOT -> (9Z,15Z)-(13S)-12,13-Epoxyoctadeca-9,11,15-trienoic acid + H2O_c | cytosol | 4.2.1.92 | AOS | -
HPL1 (HYDROPEROXIDE LYASE 1); heme binding / iron ion binding / monooxygenase | 13(S)-HPOT -> 12-Oxo-9(Z)-dodecenoic acid + 3-Hexenal | cytosol | 4.1.2.- | HPL1 | -
OPCL1 (OPC-8:0 COA LIGASE1); 4-coumarate-CoA ligase | ATP_c + 8-[(1R,2R)-3-Oxo-2-{(Z)-pent-2-enyl}cyclopentyl]octanoate + CoA_c -> AMP_c + Pyrophosphate_c + OPC8-CoA | cytosol | 6.2.1.- | OPCL1 | -
ACX3 (ACYL-COA OXIDASE 3); acyl-CoA oxidase | OPC8-CoA + FAD -> trans-2-Enoyl-OPC8-CoA + FADH2 | cytosol | 1.3.3.6 | ACX3 or ACX6 or ACX5 or ACX4 or ACX1 or ACX2 | -

Subsystem: alpha-Linolenic acid metabolism